One subsystem of iJN678, a genome-scale metabolic model of Synechocystis sp. PCC 6803: 31 reactions and 26 genes.

1. Aminobutyraldehyde dehydrogenase, EC 1.2.1.19, 1.2.1.3, 1.2.1.-
   4-Aminobutanal + H2O + Nicotinamide adenine dinucleotide => 4-Aminobutanoate + 2 H+ + Nicotinamide adenine dinucleotide - reduced  (cytosol)
   Genes: slr0091

2. Arginine decarboxylase, EC 4.1.1.19
   L-Arginine + H+ => Agmatine + CO2  (cytosol)
   Genes: speA or speA

3. Agmatinase, EC 3.5.3.11
   Agmatine + H2O => Putrescine + Urea  (cytosol)
   Genes: speB or sll0228

4. Spermidine synthase, EC 2.5.1.16
   S-Adenosylmethioninamine + Putrescine => 5-Methylthioadenosine + H+ + Spermidine  (cytosol)

5. Arginyl-tRNA synthetase, EC 6.1.1.19
   L-Arginine + ATP + TRNA(Arg) => AMP + L-Arginyl-tRNA(Arg) + Diphosphate  (cytosol)
   Genes: argS

6. GUANIDINOBUTANAMIDE-NH3-RXN, EC 3.5.1.4
   4 Guanidinobutanamide + H2O => 4 Guanidinobutanoate + Ammonium  (cytosol)
   Genes: nylA

7. L hydroxyproline reductase  NAD, EC 1.5.1.2, 1.5.1.12
   L 1 Pyrroline 3 hydroxy 5 carboxylate + 2 H+ + Nicotinamide adenine dinucleotide - reduced => Trans 4 Hydroxy L proline + Nicotinamide adenine dinucleotide  (cytosol)
   Genes: proC

8. L hydroxyproline reductase  NADP, EC 1.5.1.2, 1.5.1.12
   L 1 Pyrroline 3 hydroxy 5 carboxylate + 2 H+ + Nicotinamide adenine dinucleotide phosphate - reduced => Trans 4 Hydroxy L proline + Nicotinamide adenine dinucleotide phosphate  (cytosol)
   Genes: proC

9. Glycine hydroxymethyltransferase, reversible, EC 2.1.2.1
   L-Serine + 5,6,7,8-Tetrahydrofolate <=> Glycine + H2O + 5,10-Methylenetetrahydrofolate  (cytosol)
   Genes: gylA

10. Glycyl-tRNA synthetase, EC 6.1.1.14
   ATP + Glycine + TRNA(Gly) => AMP + Glycyl-tRNA(Gly) + Diphosphate  (cytosol)
   Genes: glyQ and glyS

11. Glycine Cleavage System, EC 1.4.4.2, 1.8.1.4, 2.1.2.10
   Glycine + Nicotinamide adenine dinucleotide + 5,6,7,8-Tetrahydrofolate => CO2 + 5,10-Methylenetetrahydrofolate + Nicotinamide adenine dinucleotide - reduced + Ammonium  (cytosol)
   Genes: gcvP and gcvT and gcvH and phdD

12. Homoserine kinase, EC 2.7.1.39
   ATP + L-Homoserine => ADP + H+ + O-Phospho-L-homoserine  (cytosol)
   Genes: thrB

13. Threonine synthase, EC 4.2.3.1
   H2O + O-Phospho-L-homoserine => Phosphate + L-Threonine  (cytosol)
   Genes: thrC or thrC

14. L-threonine deaminase, EC 4.3.1.19
   L-Threonine => 2-Oxobutanoate + Ammonium  (cytosol)
   Genes: ilvA

15. Threonyl-tRNA synthetase, EC 6.1.1.3
   ATP + L-Threonine + TRNA(Thr) => AMP + Diphosphate + L-Threonyl-tRNA(Thr)  (cytosol)
   Genes: thrS

16. N4 AcetylaminobutanalNAD oxidoreductase, EC 1.2.1.3
   H2O + N4 Acetylaminobutanal + Nicotinamide adenine dinucleotide => 4 Acetamidobutanoate + 2 H+ + Nicotinamide adenine dinucleotide - reduced  (cytosol)
   Genes: slr0091

17. Arginine deiminase, EC 3.5.3.6
   L-Arginine + H2O => L-Citrulline + Ammonium  (cytosol)
   Genes: sll1336

18. Adenosylmethionine decarboxylase, EC 4.1.1.50
   S-Adenosyl-L-methionine + H+ => S-Adenosylmethioninamine + CO2  (cytosol)

19. Phosphoglycerate dehydrogenase, EC 1.1.1.95
   3-Phospho-D-glycerate + Nicotinamide adenine dinucleotide => 3-Phosphohydroxypyruvate + H+ + Nicotinamide adenine dinucleotide - reduced  (cytosol)
   Genes: serA

20. L-1-pyrroline-3-hydroxy-5-carboxylate dehydrogenase, EC 1.5.1.12, 1.2.1.88
   L 1 Pyrroline 3 hydroxy 5 carboxylate + 2 H2O + Nicotinamide adenine dinucleotide => L erythro 4 Hydroxyglutamate + H+ + Nicotinamide adenine dinucleotide - reduced  (cytosol)
   Genes: putA

21. L erythro 4 Hydroxyglutamate2 oxoglutarate aminotransferase, EC 2.6.1.23
   2-Oxoglutarate + L erythro 4 Hydroxyglutamate => 4 Hydroxy 2 oxoglutarate + L-Glutamate  (cytosol)
   Genes: aspC or sll0480 or aspC

22. L-serine deaminase, EC 4.3.1.15, 4.3.1.19, 4.3.1.17
   L-Serine => Ammonium + Pyruvate  (cytosol)
   Genes: ilvA

23. Seryl-tRNA synthetase, EC 6.1.1.11
   ATP + L-Serine + TRNA(Ser) => AMP + Diphosphate + L-Seryl-tRNA(Ser)  (cytosol)
   Genes: serS

24. Arginase, EC 3.5.3.1
   L-Arginine + H2O => Ornithine + Urea  (cytosol)
   Genes: ycf32

25. Ornithine transaminase, EC 2.6.1.13
   2-Oxoglutarate + Ornithine => L-Glutamate 5-semialdehyde + L-Glutamate  (cytosol)

26. PUTA3, EC 1.5.1.12, 1.2.1.88
   L-Glutamate 5-semialdehyde + H2O + Nicotinamide adenine dinucleotide => L-Glutamate + 2 H+ + Nicotinamide adenine dinucleotide - reduced  (cytosol)
   Genes: putA

27. Pyrroline-5-carboxylate reductase, EC 1.5.1.2
   1-Pyrroline-5-carboxylate + 2 H+ + Nicotinamide adenine dinucleotide phosphate - reduced => Nicotinamide adenine dinucleotide phosphate + L-Proline  (cytosol)
   Genes: proC

28. Proline dehydrogenase, EC 1.5.-.-, 1.5.99.8
   Flavin adenine dinucleotide oxidized + L-Proline => 1-Pyrroline-5-carboxylate + Flavin adenine dinucleotide reduced + H+  (cytosol)
   Genes: putA

29. Pyrroline-5-carboxylate reductase(nadh), EC 1.5.1.2, 1.5.99.8
   1-Pyrroline-5-carboxylate + 2 H+ + Nicotinamide adenine dinucleotide - reduced => Nicotinamide adenine dinucleotide + L-Proline  (cytosol)
   Genes: proC

30. Prolyl-tRNA synthetase, EC 6.1.1.15
   ATP + L-Proline + TRNA(Pro) => AMP + Diphosphate + L-Prolyl-tRNA(Pro)  (cytosol)
   Genes: proS

31. 1-pyrroline-5-carboxylate dehydrogenase, EC 1.5.1.12, 1.2.1.88
   1-Pyrroline-5-carboxylate + 2 H2O + Nicotinamide adenine dinucleotide => L-Glutamate + H+ + Nicotinamide adenine dinucleotide - reduced  (cytosol)
   Genes: putA

Subsystem: Arginine and proline metabolism